Relations of Homo sapiens NLK in INOH, through Pathway Commons
These relations were computed from reaction records, so a cited paper may support only one of the underlying steps. Where INOH names a whole class, such as kinases, every member is listed, tested or not.

NLK changes the state of AKT1 [PMID 13678960, 15996891, 16303314]; AKT2 [PMID 13678960, 15996891, 16303314]; AKT3 [PMID 13678960, 15996891, 16303314].
NLK controls phosphorylation of AKT1 [PMID 15996891, 16303314]; AKT2 [PMID 15996891, 16303314]; AKT3 [PMID 15996891, 16303314].
NLK has its state changed by MAP3K7 [PMID 10391247, 10488343, 12482967, 12556497, 15473860, 17952062 and 1 more].
NLK has its transport controlled by MAP3K7 [PMID 10488343, 12556497, 15473860].